Visualization of a metabolic pathway
CaMeRe: A Novel Tool for Inference of Cancer Metabolic Reprogramming. Haoyang Li, et al. Front Oncol. 2020;10:207. PMC7052490, Figure 2

Visualization of a metabolic pathway. The red node is the starting compound and the yellow one is the ending compound. A user can check the details of all edges and nodes by clicking on each of them to obtain detailed information about specific enzymes or compounds.
